Relations of Homo sapiens LTV1 in Comparative Toxicogenomics Database, through Pathway Commons
This database curates links between chemicals and genes. Its gene-to-gene pairs are inferred by rule, often only because both genes are linked to the same chemical, so the cited papers may not show a direct effect.

LTV1 has its expression controlled by PPARA [PMID 19710929].
LTV1 has its state changed by OGA.
LTV1 is affected by 17beta-estradiol [PMID 31614463]; 3',5'-cyclic UMP; CGP 52608 [PMID 28238834]; FR900359 [PMID 37730182]; aristolochic acid A [PMID 33212167]; atrazine [PMID 22378314]; bisphenol A [PMID 21786754, 30903817, 31601247]; caffeine [PMID 35688186]; coumarin [PMID 35688186]; cyclosporin A [PMID 20106945]; dicrotophos [PMID 28302478]; disodium selenite [PMID 18175754]; doxorubicin [PMID 29803840]; enzyme inhibitor [PMID 23301498]; ethyl methanesulfonate [PMID 23649840]; formaldehyde [PMID 20655997]; fulvestrant [PMID 31601247]; glycidyl methacrylate [PMID 36641056]; hydrogen peroxide [PMID 20044591]; irinotecan [PMID 18927307]; lead(0) [PMID 28903495]; menadione [PMID 20044591]; methyl methanesulfonate [PMID 23649840]; pirinixic acid [PMID 19710929]; ribonucleotide.
LTV1 is affected by sodium arsenite [PMID 30528433]; urethane [PMID 28818685]; valproic acid [PMID 17292431, 25979313].
LTV1 is in a complex with RORA.